4 reactions in ModelSEED biochemistry, ordered through shared intermediates.

1. rxn01192 | Protocatechuate:oxygen 3,4-oxidoreductase (decyclizing) | O2 + Protocatechuate => 2 H+ + 3-Carboxy-cis,cis-muconate | EC 1.13.11.3
2. rxn02369 | 2-Carboxy-2,5-dihydro-5-oxofuran-2-acetate lyase (decyclizing) | 4-Carboxymuconolactone <=> H+ + 3-Carboxy-cis,cis-muconate | EC 5.5.1.2
3. rxn02483 | 4-Carboxymuconolactone carboxy-lyase | 4-Carboxymuconolactone => CO2 + 3-oxoadipate-enol-lactone | EC 4.1.1.44
4. rxn02144 | 4-carboxymethylbut-3-en-4-olide enol-lactonohydrolase | H2O + 3-oxoadipate-enol-lactone <=> 3-Oxoadipate | EC 3.1.1.24

These steps belong to the MetaCyc pathway protocatechuate degradation II (ortho-cleavage pathway).
Classes: Protocatechuate Degradation; Catechol Degradation; Toluene Degradation; Aromatic Compound Degradation; Degradation/Utilization/Assimilation
Contained in: aromatic compounds degradation via β-ketoadipate; toluene degradation III (aerobic) (via p-cresol); superpathway of aerobic toluene degradation; superpathway of aromatic compound degradation via 3-oxoadipate